Regulated operon: uvrC
Organism: Bacillus subtilis 168
Source: DBTBS 4.1

Genes
Genes Synonyms Direction Genome position Function COG ID
uvrC uvrB - 2911116..2912888 COG0322L

Operon evidence: Genome analysis
Reference: Au N, et al. (2005)

Promoters

Binding factor Regulation Location Absolute position Binding seq.(cis-element) Experimental evidence
LexA Negative ND 2912928..2912951 AGAGAAAAACAAACGTTCGTGTTA Au N, et al. (2005): GS AR DB

Terminator

No Data
